Pathway figure: Interferon signaling pathway
Paper: Therapeutic spectrum of interferon‐β in ischemic stroke. Madhuri Wanve, et al. J Neurosci Res. 2019 Feb;97(2):116-127. PMC7167007, F1
Automatic matches of the figure's words to Homo sapiens gene names (unchecked): TLR4, IFNAR2, IFNAR1, TYK2, TBK1, STAT2, IRF3, IRF9

Caption: Interferon signaling pathway. Binding of IFNs (α and β) with IFNAR (Interferon‐α/β receptor): Activation of receptor‐associated protein tyrosine kinase. (a) Janus kinase‐1. (b) Tyrosine kinase‐2. (c) Signaling pathway through TRIF. These two protein tyrosine kinases start phosphorylation of signal transducer and activator of transcription1 STAT1 & STAT2. Activation of STAT1 & STAT2. Dimerization and translocation of STAT1 & STAT2 to the nucleus. Formation of trimolecular complex together with IFN‐regulatory factor‐9 (IRF‐9) that is, IFN‐stimulated gene factor‐3 (ISGF3). Binding of ISGF‐3 with DNA sequence called as IFN‐stimulated response elements. These IFN‐stimulated response elements activate transcription of ISGs directly and regulate signaling of IFNs. Within hours signal decays and STATs return to cytoplasm for next signaling pathway. TLR 4 mediated IFN‐β activation through TRIF‐dependent pathway via Interferon regulatory factor 3 (IRF‐3) [Colour figure can be viewed at http://wileyonlinelibrary.com]
